Pathway figure: Identifying Biomarkers from Transcriptomic Signatures in Renal Allograft Biopsies Using Deceased and Living Donors
Paper: Identifying Biomarkers from Transcriptomic Signatures in Renal Allograft Biopsies Using Deceased and Living Donors. Bin Yang, et al. Front Immunol. 2021;12:657860. PMC8282197, F6
Automatic matches of the figure's words to Homo sapiens gene names (unchecked): GSTM5, GSTA2, CD163, GSTM4, GSTM3, UNK, CD14, S100A12, TLR6, TLR4, LY96, SLC23A3, CX3CL1, VCAN, CCND1, CCL21, ALDH1A3, CDH16, SULF1

Caption: This schematic figure demonstrated an example of complicated key network links in DEGs between DD and LD at 3 months generated by function annotation using Ingenuity Pathway Analysis, as well as certain signaling pathways, with red or green color highlighted up or down-regulated genes.
